aminoflavone
Homo sapiens, Comparative Toxicogenomics Database, MeSH C413760

Aminoflavone results in increased expression of protein:
- CYP1A1, CYP1B1, H2AX (PMID 24885022)

Aminoflavone results in increased expression of mRNA:
- CYP1A1, CYP1B1 (PMID 24885022)

Aminoflavone results in increased expression of:
- CCNA2 (PMID 24885022)

Aminoflavone results in increased cleavage of protein:
- PARP1 (PMID 24885022)

Interactions in context:
- AHR mutant form inhibits the reaction [aminoflavone results in increased expression of CYP1A1 protein] (PMID 24885022)
- AHR mutant form inhibits the reaction [aminoflavone results in increased expression of CYP1B1 protein] (PMID 24885022)
- AHR protein affects the reaction [aminoflavone results in increased expression of CYP1B1 mRNA] (PMID 24885022)
- aminoflavone inhibits the reaction [Chlorpyrifos results in increased expression of VEGFA protein] (PMID 38844257)
- aminoflavone inhibits the reaction [Hexachlorobenzene results in increased expression of VEGFA protein] (PMID 38844257)

Effects on cell and tissue processes:
- aminoflavone results in decreased cell population proliferation, in Breast, Cell Line, Tumor (PMID 24885022)
- aminoflavone results in decreased cell population proliferation, in MCF-7 Cells (PMID 24885022)
- aminoflavone results in increased negative regulation of mitotic cell cycle, in Breast, Cell Line, Tumor (PMID 24885022)
